Candidate Homo sapiens genes, from OCR of the figure and alias matching: RHOA, MAPK11, RHOC, GDF15, MAPK12, ROCK1, ROCK2, MAPK14, MAPK13

Caption: Schematic overview of the RhoGDIα-mediated balance between RhoA and RhoC, resulting in modifications of the signaling pathway and leading to cancer cell growth and migration. (1) In basal condition, the activation of RhoA and RhoC is not sufficient to induce NAG-1 expression via ROCK. Cancer cells proliferate and migrate efficiently. (2) On RhoC silencing, the amount of RhoA-GDP stabilized by RhoGDIα and available for activation by specific GEF is increased. This leads to an enhanced level of RhoA-GTP, which drives NAG-1 gene expression via ROCK. RhoA overexpression induces a similar phenotype. The shift of the balance toward RhoA also inhibits cell migration but through an NAG-1–independent pathway.
Paper: RhoGDIα-dependent balance between RhoA and RhoC is a key regulator of cancer cell tumorigenesis. T. T. Giang Ho, et al. Mol Biol Cell. 2011 Sep 1;22(17):3263-3275. PMC3164471, FIGURE 13:
Pathway figure: Schematic overview of the RhoGDIAlpha-mediated balance between RhoA and RhoC, resulting in modifications of the signaling pathway and leading to cancer cell growth and migration
